MNXR132395: thermolysin

Reaction: L-Leucyl-L-alanine (MNXM1371085) + Benzyloxycarbonyl-Phe-Gly (MNXM167225) = Benzyloxycarbonyl-Phe-Gly-Leu-Ala (MNXM167229) + H2O (WATER)
Not balanced or not checked.
EC numbers: 3.4.24.27 (thermolysin)

The same reaction in each source database:
- SABIO-RK 13853: H2O + Benzyloxycarbonyl-Phe-Gly-Leu-Ala = Leu-Ala + Benzyloxycarbonyl-Phe-Gly
